mir-35 (WB:WBGene00003263)
Organism: Caenorhabditis elegans
Type: Gene Ontology causal activity model

Annotated activities:
- URS000055C853_6239 has mRNA binding [author statement supported by traceable reference: PMID 11679671]
- URS000055C853_6239 acts in RNA destabilization [author statement supported by traceable reference: PMID 11679671]